One subsystem of OptFlux repository model AraGEM, a genome-scale metabolic model of Arabidopsis thaliana: 19 reactions and 44 genes.

- 5-FU + 5-Phospho-alpha-D-ribose 1-diphosphate -> 5-Fluorouridine monophosphate + Pyrophosphate_c in the cytosol. uridine 5'-monophosphate synthase / UMP synthase (PYRE-F) (UMPS) (EC 2.4.2.10, 4.1.1.23), encoded by AT3G54470.
- 5-Fluorodeoxyuridine + ATP_c -> 5-Fluorodeoxyuridine monophosphate + ADP_c in the cytosol. thymidine kinase, putative (EC 2.7.1.21), encoded by TK1a or TK1b.
- 6-Mercaptopurin + 5-Phospho-alpha-D-ribose 1-diphosphate -> 6-Thioinosine 5'-monophosphate + Pyrophosphate_c in the cytosol. phosphoribosyltransferase family protein (EC 2.4.2.8), encoded by HGPT.
- 6-Thioinosine 5'-monophosphate + NAD+ + H2O_c -> 6-Thioxanthine 5'-monophosphate + NADH + H+_c in the cytosol. inosine-5'-monophosphate dehydrogenase, putative (EC 1.1.1.205), encoded by AT1G16350 or AT1G79470.
- 6-Thioxanthine 5'-monophosphate + ATP_c + L-Glutamine_c + H2O_c -> 6-Thioguanosine monophosphate + AMP_c + Pyrophosphate_c + L-Glutamate_c in the cytosol. GMP synthase (glutamine-hydrolyzing), putative / glutamine amidotransferase, putative (EC 6.3.5.2), encoded by AT1G63660.
- Ferulate + NADPH + H+_c + Oxygen_c -> 5-Hydroxyferulate + NADP+ + H2O_c in the cytosol. ferulate-5-hydroxylase (EC 1.14.-.-, 1.14.13.-), encoded by CYP98A8 or CYP98A9 or CYP98A3 or AT3G24200 or DWF4 or BETA-OHASE 1 or FAH1 or CYP84A4 or BETA-OHASE 2.
- 5'-Deoxy-5-fluorocytidine + H2O_c -> 5'-Deoxy-5-fluorouridine + NH3_c in the cytosol. CDA1 (CYTIDINE DEAMINASE 1) (EC 3.5.4.5), encoded by CDA1.
- 5,6-Dihydro-5-fluorouracil + H2O_c -> alpha-Fluoro-beta-ureidopropionic acid in the cytosol. dihydropyrimidinase / DHPase / dihydropyrimidine amidohydrolase / hydantoinase (PYD2) (EC 3.5.2.2), encoded by PYD2.
- alpha-Fluoro-beta-ureidopropionic acid + H2O_c -> alpha-Fluoro-beta-alanine + CO2_c + NH3_c in the cytosol. BETA-UP (BETA-UREIDOPROPIONASE); beta-ureidopropionase (EC 3.5.1.6), encoded by BETA-UP.
- 6-Mercaptopurin + 2 H2O_c + 2 Oxygen_c -> 6-Thiourate + 2 H2O2 in the cytosol. ATXDH1 (XANTHINE DEHYDROGENASE 1); xanthine dehydrogenase (EC 1.17.1.4, 1.17.3.2), encoded by XDH1.
- 6-Mercaptopurine ribonucleoside triphosphate + H2O_c -> 6-Thioinosine 5'-monophosphate + Pyrophosphate_c in the cytosol. inosine triphosphate pyrophosphatase, putative / HAM1 family protein (EC 3.6.1.19), encoded by AT4G13720.
- Tamoxifen + Oxygen_c + NADPH + H+_c -> Tamoxifen N-oxide + NADP+ + H2O_c in the cytosol. flavin-containing monooxygenase family protein / FMO family protein (EC 1.14.13.8), encoded by FMO.
- Aldophosphamide + NADH + H+_c -> Alcophosphamide + NAD+ in the cytosol. alcohol dehydrogenase, putative (EC 1.1.1.1, 1.1.1.1, 1.1.1.284), encoded by AT1G22430 or AT1G22440 or AT1G32780 or AT1G64710 or ADH1 or AT5G42250 or HOT5.
- 4-Hydroxycinnamyl aldehyde + NADPH + H+_c -> 4-Coumaryl alcohol_c + NADP+ in the cytosol. CAD4 (CINNAMYL ALCOHOL DEHYDROGENASE 4); cinnamyl-alcohol dehydrogenase (EC 1.1.1.195), encoded by ATCAD4 or CAD5.
- 6-Methylmercaptopurine + 5-Phospho-alpha-D-ribose 1-diphosphate -> 6-Methylthiopurine 5'-monophosphate ribonucleotide + Pyrophosphate_c in the cytosol. phosphoribosyltransferase family protein (EC 2.4.2.8), encoded by HGPT.
- Thioguanine + 5-Phospho-alpha-D-ribose 1-diphosphate -> 6-Thioguanosine monophosphate + Pyrophosphate_c in the cytosol. phosphoribosyltransferase family protein (EC 2.4.2.8), encoded by HGPT.
- Aldophosphamide + Glutathione -> 4-Glutathionyl cyclophosphamide + H2O_c in the cytosol. ATGSTF7 (GLUTATHIONE S-TRANSFERASE 11); glutathione transferase (EC 2.5.1.18), encoded by GSTF7 or GSTF5 or GSTF4 or AT1G65820 or GSTF3 or GSTU6 or GSTU4 or GSTU2 or GSTU1 or GSTF9 or GSTF8 or GSTF11 or GSTU27.
- 2-Phenyl-1,3-propanediol monocarbamate + NAD+ -> 3-Carbamoyl-2-phenylpropionaldehyde + NADH + H+_c in the cytosol. alcohol dehydrogenase, putative (EC 1.1.1.1, 1.1.1.1, 1.1.1.284), encoded by AT1G22430 or AT1G22440 or AT1G32780 or AT1G64710 or ADH1 or AT5G42250 or HOT5.
- 4-Hydroxy-5-phenyltetrahydro-1,3-oxazin-2-one + NAD+ -> 5-Phenyl-1,3-oxazinane-2,4-dione + NADH + H+_c in the cytosol. alcohol dehydrogenase, putative (EC 1.1.1.1, 1.1.1.1, 1.1.1.284), encoded by AT1G22430 or AT1G22440 or AT1G32780 or AT1G64710 or ADH1 or AT5G42250 or HOT5.

Subsystem: pathway not found